Abnormal, Role change within caste
Key event 1108, AOP-Wiki

Level of organisation: Population
Component: process role (D012380), action abnormal
Upstream events: Abnormal, Foraging activity and behavior
Downstream events: Weakened, Colony

Part of:
- Nicotinic acetylcholine receptor activation contributes to abnormal foraging and leads to colony loss/failure (AOP 87, as key event)
- Nicotinic acetylcholine receptor activation followed by desensitization contributes to abnormal foraging and directly leads to colony loss/failure (AOP 89, as key event)
- Nosema infection causes abnormal role change that leads to colony loss/failure (AOP 184, as key event)

How it works:
Text from LaLone et al. (2017) Weight of evidence evaluation of a network of adverse outcome pathways linking activaiton of the nicotinic acetylcholine receptor in honey bees to colony death. Science of the Total Environment 584-585, 751-775:
"Like most eusocial insects, honey bees exhibit age-based division of
labor and progress from nurse to forager as they age (Seeley, 1982).
This type of age-related behavioral change termed age polyethism, is a
genomically, nutritionally, and hormonally controlled process (Ament
et al., 2010; Cheng et al., 2015). Such behavior changes in adult worker
bees occur in a predictable sequence as theymove fromcentrally located
in-hive activities including cleaning brood cells (0–5 d old), to feeding
brood, capping brood, trimming cappings, and attending the queen
(2–11 d old), to peripherally located in-hive activities, such as grooming
nest-mates, feeding nest-mates, ventilating the hive, producing wax
and shaping comb cells, receiving and storing nectar, packing pollen,
and processing nectar into honey and pollen into bee bread (11–20 d
old), to outside activities, including guarding the hive and foraging
(20+ d old) (Seeley, 1982). However, honey bees exhibit phenotypic
plasticity whereby the rate of behavioral change is highly flexible,
meaning that under different scenarios, based on colony needs, bees
will accelerate or reverse their behavioral development. For example,
to compensate for a loss of foragers, disease, or nutritional stress, bees
will initiate precocious (early behavioral development) foraging
(Cheng et al., 2015; Huang and Robinson, 1996). It is biologically plausible
that early initiation of foraging could lead to a shortage of hive bees
needed to tend to the brood, which could hinder development of the
brood. In addition, precocious foraging is correlated with shorter
lifespans. Therefore, bees that forage earlier tend to do so at the expense
of their longevity which could impact overall colony resource acquisition
and productivity (Woyciechowski and Moroń, 2009). However,
the relationship may be complex given that with seasonal variation,
food availability, predation pressures, and adverse weather conditions
that promote greater in-hive activity, older foragers can reverse their
behavior, regenerate hypopharyngeal glands, and assume roles within
the hive (Huang and Robinson, 1996).
Behavioral plasticity is driven, in part, by juvenile hormone (JH) and
its interplay with Vtg, acting together in a feed-back loop to control the
onset of labor tasks, such as foraging (Page et al., 2012). For example,
high Vtg levels suppress JH, delaying onset of foraging behavior,whereas
high JH suppresses Vtg, causing a decrease in nursing behavior (Page
et al., 2012). Studies exploring drivers of precocious foraging, using both
treatment with a JH analog and social manipulation of a single-cohort
colony of 1 d old bees in the absence of older foragers, induced precocious
foraging, demonstrating that both hormonal and social interactions
play a role (Chang et al., 2015; Perry et al., 2015). Active foragers
produce a pheromone, ethyl oleate, which is transferred to the hive
bees during trophallaxis or oral food exchange, delaying the rate at
which bees transition to foraging. Therefore, if the number of foragers
diminishes, recruitment to foraging can be accelerated. Additionally,
allatectomy (removal of the corpora allata glands that produce JH) led
to the discovery that JH is involved in modulating the speed at which
bees develop into foragers, but not in activation of foraging itself
(Sullivan et al., 2003). However, studies using ribonucleic acid
interference (RNAi) to knockdown Vtg production have found the protein
to have a prominent role in the initiation of honey bee foraging,
causing an increase in JH titer and extreme precocious foraging (3 d
old bees) (Guidugli et al., 2005; Marco Antonio et al., 2008).
Vitellogenin is synthesized in fat body cells, released to the hemolymph
(circulation), and taken up in developing oocytes (Corona et al.,
2007). Mature honey bee queens, which lay ~1000 eggs/day, continuously
synthesize Vtg at high levels, including during periods when egg
laying ceases (Seehuus et al., 2006; Corona et al., 2007). However, in
sterile worker bees, Vtg levels have been shown to change throughout
their lives, with the highest levels observed in the long-lived winter
bees and lowest in the short-lived summer foragers (Münch et al.,
2015). In addition to the role Vtg plays as an egg yolk protein, it has a
role in oxidative stress resistance (Corona et al., 2007; Seehuus et al.,
2006; Amdam et al., 2004)."

How it is measured or detected:
Text from Table 2 in LaLone et al. (2017) Weight of evidence evaluation of a network of adverse outcome pathways linking activaiton of the nicotinic acetylcholine receptor in honey bees to colony death. Science of the Total Environment 584-585, 751-775:
"• Age of first forage
• Hypopharyngeal gland development in forage bees that revert to hive bees"

References:
LaLone, C.A., Villeneuve, D.L., Wu-Smart, J., Milsk, R.Y., Sappington, K., Garber, K.V., Housenger, J. and Ankley, G.T., 2017. Weight of evidence evaluation of a network of adverse outcome pathways linking activation of the nicotinic acetylcholine receptor in honey bees to colony death. STOTEN. 584-585, 751-775.
Seeley, T.D., 1982. Adaptive significance of the age polyethism schedule in honeybee colonies.
Behav. Ecol. Sociobiol. 11 (4), 287–293.
Ament, S.A., Wang, Y., Robinson, G.E., 2010. Nutritional regulation of division of labor in
honey bees: toward a systems biology perspective. Wiley Interdiscip. Rev. Syst. Biol.
Med. 2 (5), 566–576.
Cheng, L.H., Barron, A.B., Cheng, K., 2015. Effects of the juvenile hormone analogue
methoprene on rate of behavioural development, foraging performance and navigation
in honey bees (Apis mellifera). J. Exp. Biol. 218, 1715–1724.
Huang, Z.Y., Robinson, G.E., 1996. Regulation of honey bee division of labor by colony age
demography. Behav. Ecol. Sociobiol. 39 (3), 147–158.
Woyciechowski, M., Moroń, D., 2009. Life expectancy and onset of foraging in the honeybee
(Apis mellifera). Insect. Soc. 56 (2), 193–201.
Page Jr., R.E., Rueppell, O., Amdam, G.V., 2012. Genetics of reproduction and regulation of
honeybee (Apis mellifera L.) social behavior. Annu. Rev. Genet. 46, 97–119.
Chang, L.H., Barron, A.B., Cheng, K., 2015. Effects of the juvenile hormone analogue
methoprene on rate of behavioural development, foraging performance and navigation
in honey bees (Apis mellifera). J. Exp. Biol. 218 (11), 1715–1724.
Perry, C., Søvik, E., Myerscough, M.R., Barron, A.B., 2015. Rapid behavioral maturation accelerates
failure of stressed honey bee colonies. Proc. Natl. Acad. Sci. U. S. A. 112 (11),
3427–3432.
Sullivan, J.P., Fahrbach, S.E., Harrison, J.F., Capaldi, E.A., Fewell, J.H., Robinson, G.E., 2003.
Juvenile hormone and division of labor in honey bee colonies: effects of allatectomy
on flight behavior and metabolism. J. Exp. Biol. 206 (13), 2287–2296.
Guidugli, K.R., Nascimento, A.M., Amdam, G.V., Barchuk, A.R., Omholt, S., Simões, Z.L.P.,
Hartfelder, K., 2005. Vitellogenin regulates hormonal dynamics in the worker caste
of a eusocial insect. FEBS Lett. 579, 4961–4965.
Marco Antonio, D.S., Guidugli-Lazzarini, K.R., do Nascimento, A.M., Simões, Z.L., Harfelder,
K., 2008. RNAi-mediated silencing of vitellogenin gene function turns honeybee (Apis
mellifera) workers into extremely precocious foragers. Naturwissenschaften 95 (10),
953–961.
Corona,M., Velarde, R.A., Remolina, S.,Moran-Lauter, A.,Wang, Y., Hughes, K.A., Robinson,
G.E., 2007. Vitellogenin, juvenile hormone, insulin signaling, and queen honey bee
longevity. Proc. Natl. Acad. Sci. 104 (17), 7128–7133.
Seehuus, S.C., Norberg, K., Gimsa, U., Krekling, T., Amdam, G.V., 2006. Reproductive protein
protects functionally sterile honey bee workers from oxidative stress. PNAS
103 (4), 962–967.
Amdam, G.V., Simões, Z.L., Hagen, A., Norber, K., Schrøder, K., Mikkelsen, Ø., Kirkwood,
T.B., Omholtk, S.W., 2004. Hormonal control of the yolk precursor vitellogenin regulates
immune function and longevity in honeybees. Exp. Gerontol. 39 (5), 767–773.